Organism: Arabidopsis thaliana
EC: 1.1.1.206

## Reactions catalysed
Tropine + NADP <= Tropinone + NADPH + Hydrogen Ion

## Function
An oxidoreductase that reduces tropine to tropinone.

Enzyme or complex: Tropinone reductase I (Tropinone reductase homolog At5g06060, At5g06060, UniProt Q9LHT0)